Complex: ITGAV-ITGB6-TGFB3 complex
Species: Homo sapiens
Database: CORUM
Synonyms: integrin complex
Functions: transforming growth factor beta3 production
Purification: affinity chromatography technology
Reference: PMID 11821050

Subunits (3):
- ITGB6 (integrin subunit beta 6): Integrin beta-6
- ITGAV (integrin subunit alpha V): Integrin alpha-V
- TGFB3 (transforming growth factor beta 3): Transforming growth factor beta-3 proprotein
